stannous chloride
Homo sapiens, Comparative Toxicogenomics Database, MeSH C023599

Stannous chloride results in decreased expression of mRNA:
- ESR1 (PMID 12746304)

Stannous chloride results in decreased expression of protein:
- ESR1 (PMID 12746304)

Stannous chloride results in increased activity of protein:
- ESR1 (PMID 12746304)

Stannous chloride results in increased expression of protein:
- F3 (PMID 25569083)

Interactions in context:
- ESR1 protein affects the susceptibility to stannous chloride (PMID 12746304)
- stannous chloride inhibits the reaction [Estradiol binds to ESR1 protein] (PMID 12746304)

Effects on cell and tissue processes:
- stannous chloride results in increased apoptotic process, in T-Lymphocytes (PMID 27714827)
- [stannous chloride results in increased abundance of Tin] inhibits the reaction [Aldosterone results in decreased cellular metabolic process], in Liver, Cell Line, Tumor (PMID 29957541)
- stannous chloride results in increased negative regulation of cellular respiration, in Bronchi, Epithelial Cells, Cell Line, Transformed (PMID 33320250)
- stannous chloride results in increased negative regulation of cellular respiration, in Lung, Fibroblasts, Cells, Cultured (PMID 33320250)
